# acsl4a, acyl-CoA synthetase long-chain family member 4a (Danio rerio)

Lipid-related gene in the LIPID MAPS Proteome Database (LMP011678). Gene ID 393622. UniProt Q6PFP1.

Synonyms: acsl4; zgc:66186
GO function: catalytic activity (IEA)
GO process: dorsal/ventral pattern formation (IMP); positive regulation of BMP signaling pathway (IMP); regulation of p38MAPK cascade (IMP); regulation of protein kinase B signaling (IMP)
Domains: AMP-binding; AMP-binding, conserved site; AMP-dependent synthetase/ligase